# acetyl-CoA:formate C-acetyltransferase
KEGG reaction R00212

## Equation
Acetyl-CoA + Formate <=> CoA + Pyruvate

## Compounds
  CoA (C00010, C21H36N7O16P3S)
  Pyruvate (C00022, C3H4O3)
  Acetyl-CoA (C00024, C23H38N7O17P3S)
  Formate (C00058, CH2O2)

## Substrate-product pairs
  CoA / Acetyl-CoA (RC00004)
  Pyruvate / Formate (RC01181)
  Pyruvate / Acetyl-CoA (RC02742)

## Pathways
  Pyruvate metabolism (map00620)
  Butanoate metabolism (map00650)
  Metabolic pathways (map01100)
  Microbial metabolism in diverse environments (map01120)

## Enzymes
  formate C-acetyltransferase (EC 2.3.1.54)

## Orthologs
  formate C-acetyltransferase (pflD, K00656): E. coli pflB, tdcE

## Cross-references
  RHEA: 11847
